iEcE24377_1341: Transport; Inner Membrane
Organism: Escherichia coli O139:H28 str. E24377A
10 reactions and 1 gene.

- D-Allose [periplasm] + ATP [cytosol] + H2O [cytosol] → ADP [cytosol] + D-Allose [cytosol] + H+ [cytosol] + Phosphate [cytosol]. D-allose transport via ABC system (periplasm), no gene assigned. MetaNetX MNXR95775.
- H+ [periplasm] + Xanthosine [periplasm] ⇌ H+ [cytosol] + Xanthosine [cytosol]. Xanthosine transport via proton symport (periplasm), no gene assigned. Rhea 28940, 28942; MetaNetX MNXR105246.
- H+ [periplasm] + Uridine [periplasm] ⇌ H+ [cytosol] + Uridine [cytosol]. Uridine transport in via proton symport (periplasm), no gene assigned. Rhea 29953, 29954; MetaNetX MNXR105166.
- H+ [cytosol] + Indole [cytosol] → H+ [periplasm] + Indole [periplasm]. Indole transport via proton symport, irreversible (periplasm), encoded by acrA. Rhea 29228, 29227; MetaNetX MNXR100835.
- Acetoacetate [periplasm] + H+ [periplasm] ⇌ Acetoacetate [cytosol] + H+ [cytosol]. Acetoacetate transport via proton symport  (periplasm), no gene assigned. MetaNetX MNXR95207.
- Cytidine [periplasm] + H+ [periplasm] ⇌ Cytidine [cytosol] + H+ [cytosol]. Cytidine transport in via proton symport (periplasm), no gene assigned. Rhea 29986, 29984; MetaNetX MNXR97044.
- H+ [periplasm] + S-Methyl-L-methionine [periplasm] → H+ [cytosol] + S-Methyl-L-methionine [cytosol]. S-methylmethionine permease (periplasm), no gene assigned. MetaNetX MNXR101658.
- Butyrate (n-C4:0) [periplasm] + H+ [periplasm] ⇌ Butyrate (n-C4:0) [cytosol] + H+ [cytosol]. Butyrate transport via proton symport, reversible (periplasm), no gene assigned. MetaNetX MNXR96353.
- 5-Dehydro-D-gluconate [periplasm] + H+ [periplasm] ⇌ 5-Dehydro-D-gluconate [cytosol] + H+ [cytosol]. 5-Dehydro-D-gluconate transport via proton symport, reversible (periplasm), no gene assigned. Rhea 28820, 28822; MetaNetX MNXR95066.
- H+ [periplasm] + L-Idonate [periplasm] ⇌ H+ [cytosol] + L-Idonate [cytosol]. L-idonate transport via proton symport, reversible (periplasm) (EC 3.6.3), no gene assigned. Rhea 29572, 29573; MetaNetX MNXR100803.